# SYP132
Organism: Arabidopsis thaliana
Protein name: Syntaxin-132

Ligands in cell-cell communication lists:
1. AT2G45220: listed by PlantPhoneDB; from IntAct; from BIOGRID
2. SYP61 (Syntaxin-61): listed by PlantPhoneDB; from STRING